Regulator: MLX (MAX dimerization protein MLX)
Species: Homo sapiens
Database: CollecTRI2
Regulator class: DNA-binding transcription factor
Content: signed links from curated resources and from text mining of abstracts (ExTRI2); counts in brackets are statements of an increase or a decrease

Activated targets (11):
- AREG (amphiregulin): ExTRI2 (2 up, 0 down); PMID 25644309, 34924566
- ELOVL6 (ELOVL fatty acid elongase 6): ExTRI2; PMID 16790840
- FGF21 (fibroblast growth factor 21): ExTRI2; PMID 19660458
- G6PC1 (glucose-6-phosphatase catalytic subunit 1): ExTRI2 (2 up, 0 down); PMID 28206714, 23207906
- IGF2 (insulin like growth factor 2): ExTRI2 (2 up, 0 down); PMID 26584623
- MID1IP1 (MID1 interacting protein 1): ExTRI2; PMID 18556348
- PKLR (pyruvate kinase L/R): ExTRI2, NTNU Curated (5 up, 1 down); PMID 20382893, 16644726, 28206714
- PPP1R3C (protein phosphatase 1 regulatory subunit 3C): ExTRI2; PMID 23207906
- SLC2A5 (solute carrier family 2 member 5): ExTRI2; PMID 29669261
- SLC7A11 (solute carrier family 7 member 11): ExTRI2 (2 up, 0 down); PMID 37460542
- TXNIP (thioredoxin interacting protein): ExTRI2, NTNU Curated (16 up, 3 down); PMID 18458340, 19246513, 19706488, 21192937, 21908621, 22561086, 31993438, 25145386 and 11 more

Repressed targets (2):
- ARNT (aryl hydrocarbon receptor nuclear translocator): ExTRI2, NTNU Curated (0 up, 2 down); PMID 19833882
- GCK (glucokinase): ExTRI2; PMID 22013014

Targets with no sign in the literature, given a positive sign by the database's default rules (7):
- ACACA (acetyl-CoA carboxylase alpha): ExTRI2; PMID 16885160
- FASN (fatty acid synthase): ExTRI2; PMID 16885160
- MLXIP (MLX interacting protein): ExTRI2; PMID 26910886
- MLXIPL (MLX interacting protein like): ExTRI2; PMID 26910886
- MYC (MYC proto-oncogene, bHLH transcription factor): ExTRI2; PMID 27308539
- ODC1 (ornithine decarboxylase 1): ExTRI2, TRRUST; PMID 19960435
- TUG1 (taurine up-regulated 1): ExTRI2; PMID 32467232
